A KEGG ortholog group

Pathways
Viral genome structure (map03230)
Virion - Lassa virus and SFTS virus (map03273)

Functional classification
KEGG Orthology (KO) > Brite Hierarchies > Viral protein families > Viral proteins
Viral proteins > -ssRNA viruses > Mammarenavirus

Name of this ortholog: Mammarenavirus glycoprotein GP2
KEGG ortholog K25319
Symbol: GP2

References
Illick MM et al. Uncoupling GP1 and GP2 expression in the Lassa virus glycoprotein complex: implications for GP1 ectodomain shedding. Virol J 5:161 (2008) PMID:19105844
